Organism: Escherichia coli K-12 MG1655
Source: RegulonDB 14.5
Location: 1679557-1681698, forward strand
Promoter sequences: the transcription start is the capital letter

Genes in order:
1. ydgI (b1605): putative arginine:ornithine antiporter
2. folM (b1606): dihydromonapterin reductase

Transcription units:
- ydgI, folM. Weak evidence.

Operon: ydgI-folM
